probable pseudouridine synthase (PA3968); also called ymfC

Organism: Pseudomonas aeruginosa PAO1
Location: Cytoplasmic
General function: pseudouridine synthesis, RNA modification
Specific function: RNA binding, intramolecular transferase activity, pseudouridine synthase activity

Gene Ontology:
Function: RNA binding; intramolecular transferase activity; pseudouridine synthase activity
Process: pseudouridine synthesis; RNA modification